dimethyl sulfoxide degradation (MetaCyc pathway)

1 reaction in ModelSEED biochemistry, ordered through shared intermediates.

1. NADH + H+ + DMSO => H2O + NAD + Methyl sulfide
  RXN-9739.c, rxn25797; EC 1.6.98.-

Classes: Sulfur Compound Metabolism; Inorganic Nutrient Metabolism; Degradation/Utilization/Assimilation

Contained in: superpathway of dimethylsulfone degradation